Equation: tri-trans,hepta-cis-undecaprenyl phosphate + UDP-N,N'-diacetylbacillosamine = N,N'-diacetyl-alpha-D-bacillosaminyl-tri-trans,hepta-cis-undecaprenyl diphosphate + UMP
Left side:
- tri-trans,hepta-cis-undecaprenyl phosphate [tritrans,heptacis-undecaprenyl phosphate(2−)]: CHEBI:70763; formula C55H89O4P, charge -2; SMILES CC(C)=CCC/C(C)=C/CC/C(C)=C/CC/C(C)=C/CC/C(C)=C\CC/C(C)=C\CC/C(C)=C\CC/C(C)=C\CC/C(C)=C\CC/C(C)=C\CC/C(C)=C\COP(=O)([O-])[O-]
- UDP-N,N'-diacetylbacillosamine [UDP-N,N'-diacetylbacillosamine(2−)]: CHEBI:67134; formula C19H28N4O16P2, charge -2; SMILES CC(=O)N[C@H]1[C@@H](OP(=O)([O-])OP(=O)([O-])OC[C@H]2O[C@@H](n3ccc(=O)[nH]c3=O)[C@H](O)[C@@H]2O)O[C@H](C)[C@@H](NC(C)=O)[C@@H]1O
Right side:
- N,N'-diacetyl-alpha-D-bacillosaminyl-tri-trans,hepta-cis-undecaprenyl diphosphate [N,N'-diacetyl-α-D-bacillosaminyl-tritrans,heptacis-undecaprenyl diphosphate(2−)]: CHEBI:68672; formula C65H106N2O11P2, charge -2; SMILES CC(=O)N[C@H]1[C@@H](OP(=O)([O-])OP(=O)([O-])OC/C=C(/C)CC/C=C(/C)CC/C=C(/C)CC/C=C(/C)CC/C=C(/C)CC/C=C(/C)CC/C=C(/C)CC/C=C(\C)CC/C=C(\C)CC/C=C(\C)CCC=C(C)C)O[C@H](C)[C@@H](NC(C)=O)[C@@H]1O
- UMP [uridine 5'-monophosphate(2−)]: CHEBI:57865; formula C9H11N2O9P, charge -2; SMILES O=c1ccn([C@@H]2O[C@H](COP(=O)([O-])[O-])[C@@H](O)[C@H]2O)c(=O)[nH]1
Reaction SMILES (left to right): CC(C)=CCC/C(C)=C/CC/C(C)=C/CC/C(C)=C/CC/C(C)=C\CC/C(C)=C\CC/C(C)=C\CC/C(C)=C\CC/C(C)=C\CC/C(C)=C\CC/C(C)=C\COP(=O)([O-])[O-].CC(=O)N[C@H]1[C@@H](OP(=O)([O-])OP(=O)([O-])OC[C@H]2O[C@@H](N3C=CC(=O)NC3=O)[C@H](O)[C@@H]2O)O[C@H](C)[C@@H](NC(C)=O)[C@@H]1O>>CC(=O)N[C@H]1[C@@H](OP(=O)([O-])OP(=O)([O-])OC/C=C(/C)CC/C=C(/C)CC/C=C(/C)CC/C=C(/C)CC/C=C(/C)CC/C=C(/C)CC/C=C(/C)CC/C=C(\C)CC/C=C(\C)CC/C=C(\C)CCC=C(C)C)O[C@H](C)[C@@H](NC(C)=O)[C@@H]1O.O=C1C=CN([C@@H]2O[C@H](COP(=O)([O-])[O-])[C@@H](O)[C@H]2O)C(=O)N1
Status: approved, chemically balanced.

Enzymes curated in Swiss-Prot (1 proteins, 1 organisms):
- Campylobacter jejuni subsp. jejuni serotype O:2 (strain ATCC 700819 / NCTC 11168): pglC (Q0P9D0; experimental; PMID:16618123)

Literature: PMID:16618123

Enzyme classification: EC 2.7.8.36, undecaprenyl phosphate N,N'-diacetylbacillosamine 1-phosphate transferase
Gene Ontology function: GO:0102334 N,N'-diacetylbacilliosaminyl-1-phosphate transferase activity
Cross-references: MetaCyc RXN-13269; KEGG R10184
Rhea entry RHEA:34515.
